uracil degradation III

Organisms with evidence: Escherichia coli str. K-12 substr. MG1655, Metallosphaera sedula, Chloroflexus aurantiacus, Ureibacillus massiliensis, Mycosarcoma maydis
Source: MetaCyc

Identifier: PWY0-1471
Synonyms: Rut pathway; Rut pyrimidine catabolic pathway
Pathway class: Uracil Degradation
Expected taxonomic range: Bacteria

Reactions in order:
1. uracil + oxygen + FMNH2 + NADH => (Z)-3-ureidoacrylate + FMN + H2O + NAD+ + H+ (EC 1.14.99.46; RXN0-6444)
   enzyme: uracil oxygenase [Escherichia coli], encoded by rutA (b1012); cofactors: FMN
2. (Z)-3-ureidoacrylate + H2O => (Z)-3-aminoacrylate + carbamate + H+ (RXN0-6460)
   enzyme: ureidoacrylate amidohydrolase [Escherichia coli], encoded by rutB (b1011); located in cytosol
   enzyme: peroxyureidoacrylate amidohydrolase [Escherichia coli], encoded by rutB (b1011); located in cytosol
3. H+ + (Z)-3-aminoacrylate + H2O => 3-oxopropanoate + ammonium (RXN0-6452; spontaneous)
4. 3-oxopropanoate + NADPH + H+ => 3-hydroxypropanoate + NADP+ (EC 1.1.1.298; RXN-8974)
   enzyme: malonic semialdehyde reductase [Escherichia coli], encoded by rutE (b1008)
   enzyme: malonic semialdehyde reductase [Escherichia coli], encoded by ydfG (b1539); located in cytosol
   enzyme: malonate semialdehyde reductase [Metallosphaera sedula], encoded by Msed_1993 (A4YI81)
   enzyme: 3-hydroxypropionate:NADP+ oxidoreductase [Chloroflexus aurantiacus], encoded by mcr (A9WIU3)
   enzyme: malonic semialdehyde reductase [Ureibacillus massiliensis], encoded by pydE (A0A0A3J5T1)
5. carbamate + 2 H+ => CO2 + ammonium (EC 4.2.1.104; RXN0-5222; spontaneous)
   enzyme: cyanase [Ustilago maydis], encoded by cyn1 (UMAG_11378)
   follows step 2

Genes (8): rutA, rutB, rutE, ydfG, Msed_1993, mcr, pydE, cyn1
